Complex: Ctnnb1-Esr1-Gsk3b complex
Organism: Rattus norvegicus
Source: CORUM 5.0

Subunits:
- Ctnnb1
- Esr1
- Gsk3b